VANGL2: pathway-derived functional interactions
Reactome functional interaction network. Organism: Homo sapiens.

VANGL2 is functionally linked, without direction, to [same complex, shared input] FZD3, ROR2, RYK, SCRIB, WNT5A.